Type: protein
Organism: Homo sapiens

Targets:
[this protein] down-regulates BIRC2 by binding. PMID 17613533
[this protein] down-regulates BIRC3 by binding. PMID 17613533
[this protein] down-regulates XIAP by binding. PMID 17613533

Regulator: XAF1
Identifier: Q6GPH4
Protein name: XIAP-associated factor 1